Organism: Sphingomonadales
Source: RegPrecise 3
Regulator type: Transcription factor
Regulation mode: repressor
Genomes: Novosphingobium aromaticivorans DSM 12444 (2 genes); Sphingopyxis alaskensis RB2256 (2 genes)
Most common sites: CTGGTATTTAATCTACTTG, CAAGTAGATTAAATACCAG, TAAGTATATTATATATTGC, GAGGTATCTTATATACCAT, ATGGTATATAAGATACCTC

Regulated gene orthologs, most conserved first:
- nsrR (Nitrite-sensitive transcriptional repressor NsrR): 2 of 2 genomes (Saro_0149, Sala_0536)
- hmp (Flavohemoprotein, nitric oxide dioxygenase): 1 of 2 genomes (Saro_0148)
- PF01152 (Truncated hemoglobin): 1 of 2 genomes (Sala_0535)

Regulog: NsrR - Sphingomonadales
Biological process: Nitrosative stress response
Effector: Nitric oxide
Regulator family: Rrf2
